Type: protein
Organism: Homo sapiens

Curated causal relations that act on it:
1. CSNK2A1 (Casein kinase II subunit alpha) up-regulates the activity of [this protein] by phosphorylation at Ser380 (ILGDTTTsGASDEED), Ser383 (DTTTSGAsDEEDGQP).
  Evidence (PMID 30135209; in vitro): The two serines within the PSAC of [this protein] are phosphorylated by casein kinase II and mediate interaction with the μ subunits in vitro.

Regulated entity: SERINC3
Identifier: Q13530
Protein name: Serine incorporator 3